Text mining of the figure suggests these Homo sapiens genes: CCND1, CTNNB1, MIR4525, FOXP4-AS1, FOXP4, FBXW7

Caption: FOXP4 in thyroid cancer: Oncogenic role of FOXP4 in thyroid cancer progression. FOXP4 functions predominantly as an oncogene in thyroid cancer. Its expression is upregulated through inhibition of miR-4525 by FOXP4-AS1, leading to activation of key oncogenic pathways, including Wnt/β-catenin, Akt–mTOR, and TGF-β signaling, along with inactivation of the tumor suppressor FBXW7. These molecular events collectively promote tumor progression, characterized by increased proliferation, migration, and epithelial–mesenchymal transition (EMT). Solid lines: Experimentally validated in thyroid cancer, dashed lines: inferred from non-thyroid tumor models
Paper: FOXP Transcription Factors in Thyroid Cancer: From Molecular Expression to Clinical Significance. Tijana Vasiljević, et al. Biomedicines. 2026 Jun;14(6). PMC13296543, F4
Pathway figure: FOXP4 in thyroid cancer: Oncogenic role of FOXP4 in thyroid cancer progression
